Curated chemical-gene interactions, Comparative Toxicogenomics Database
Organism: Diabrotica virgifera

Effects on cell and tissue processes:
- the compound results in decreased feeding behavior, in Digestive System (PMID 29575759)

Compound: Chlorpyrifos (MeSH D004390)
